An enzyme

Reaction
  6-amino-6-deoxyfutalosine + H2O = futalosine + NH3

Reactions in KEGG
  6-Amino-6-deoxyfutalosine + H2O <=> Futalosine + Ammonia (R10695)

Substrates
  6-amino-6-deoxyfutalosine; H2O

Products
  futalosine; NH3

Pathways
  Ubiquinone and other terpenoid-quinone biosynthesis (map00130)
  Metabolic pathways (map01100)
  Biosynthesis of secondary metabolites (map01110)

The enzyme described above: aminodeoxyfutalosine deaminase
EC 3.5.4.40
Class: Hydrolases > Acting on carbon-nitrogen bonds, other than peptide bonds > In cyclic amidines
Systematic name: 6-amino-6-deoxyfutalosine deaminase
Also called: AFL deaminase; aminofutalosine deaminase; mqnX (gene name)

Comment
  The enzyme, found in several bacterial species, is part of the futalosine pathway for menaquinone biosynthesis.

Orthologs
  aminodeoxyfutalosine deaminase (mqnX, K20810)
  aminodeoxyfutalosine deaminase (add, K18286)

History
  EC 3.5.4.40 created 2014

References
  Arakawa C et al. Diversity of the early step of the futalosine pathway. Antimicrob Agents Chemother 55:913-6 (2011) PMID:21098241
  Goble AM et al. Deamination of 6-aminodeoxyfutalosine in menaquinone biosynthesis by distantly related enzymes. Biochemistry 52:6525-36 (2013) PMID:23972005
